Indoles
Canis lupus familiaris, Comparative Toxicogenomics Database, MeSH D007211

Effects on cell and tissue processes:
- Indoles results in decreased regulation of heart rate, in Heart (PMID 6150720)
- Indoles results in increased vasodilation, in Blood Vessels (PMID 6150720)
